MLN 8237
Mus musculus, Comparative Toxicogenomics Database, MeSH C550258

Effects on cell and tissue processes:
- MLN 8237 results in increased cell death, in Neurons, Cell Line, Tumor (PMID 25174395)
